Automatic matches of the figure's words to Homo sapiens gene names (unchecked): CD44, LCK, FYN

Caption: Schematic diagram of proposed CD44-regulated signaling pathway.
Paper: Inhibition of the Plasma Membrane Ca2+ Pump by CD44 Receptor Activation of Tyrosine Kinases Increases the Action Potential Afterhyperpolarization in Sensory Neurons. Biswarup Ghosh, et al. J Neurosci. 2011 Feb 16;31(7):2361-2370. PMC3565434, F8
Pathway figure: Schematic diagram of proposed CD44-regulated signaling pathway
